dTDP-4-dehydro-2,6-dideoxy-alpha-D-glucose + reduced [flavodoxin] = dTDP-4-dehydro-2,3,6-trideoxy-alpha-D-hexopyranose + oxidized [flavodoxin] + H2O + H(+)
Rhea reaction RHEA:49224

Participants:
- dTDP-4-dehydro-2,6-dideoxy-alpha-D-glucose [dTDP-4-dehydro-2,6-dideoxy-α-D-glucose(2−)]: CHEBI:84537; formula C16H22N2O14P2, charge -2; SMILES Cc1cn([C@H]2C[C@H](O)[C@@H](COP(=O)([O-])OP(=O)([O-])O[C@@H]3C[C@@H](O)C(=O)[C@@H](C)O3)O2)c(=O)[nH]c1=O
- reduced [flavodoxin]: GENERIC:10622; reactive part FMNH2 (CHEBI:57618)
- dTDP-4-dehydro-2,3,6-trideoxy-alpha-D-hexopyranose [dTDP-4-dehydro-2,3,6-trideoxy-α-D-glucose(2−)]: CHEBI:90944; formula C16H22N2O13P2, charge -2; SMILES Cc1cn([C@H]2C[C@H](O)[C@@H](COP(=O)([O-])OP(=O)([O-])O[C@@H]3CCC(=O)[C@@H](C)O3)O2)c(=O)[nH]c1=O
- oxidized [flavodoxin]: GENERIC:10623; reactive part FMN (CHEBI:58210)
- H2O [water]: CHEBI:15377; formula H2O, charge 0; SMILES O
- H(+) [hydron]: CHEBI:15378; formula H, charge 1; SMILES [H+]
Reaction SMILES (left to right): CC1=CN([C@H]2C[C@H](O)[C@@H](COP(=O)([O-])OP(=O)([O-])O[C@@H]3C[C@@H](O)C(=O)[C@@H](C)O3)O2)C(=O)NC1=O.CC1=C(C)C=C2C(=C1)NC1=C(NC(=O)NC1=O)N2C[C@H](O)[C@H](O)[C@H](O)COP(=O)([O-])[O-]>>CC1=CN([C@H]2C[C@H](O)[C@@H](COP(=O)([O-])OP(=O)([O-])O[C@@H]3CCC(=O)[C@@H](C)O3)O2)C(=O)NC1=O.CC1=C(C)C=C2C(=C1)/N=C1/C(=O)[N-]C(=O)N=C1N2C[C@H](O)[C@H](O)[C@H](O)COP(=O)([O-])[O-].[H]O[H].[H+]
Status: approved, chemically balanced.

Literature: PMID:18345667, PMID:17076492
